Compound: N(alpha)-Acetyl-L-2,4-diaminobutyrate
KEGG compound C19929
Also called: N-alpha-Acetyl-L-2,4-diaminobutyrate; N2-Acetyl-L-2,4-diaminobutanoate; (2S)-2-Acetamido-4-aminobutanoate

Properties
  Formula: C6H12N2O3
  Exact mass: 160.0848
  Mol weight: 160.17

Reactions
  Ectoine + H2O <=> N(alpha)-Acetyl-L-2,4-diaminobutyrate (R09800, EC 3.5.4.44)
  N(alpha)-Acetyl-L-2,4-diaminobutyrate + H2O <=> L-2,4-Diaminobutanoate + Acetate (R09801, EC 3.5.1.125)

Pathways
  Glycine, serine and threonine metabolism (map00260)
  Metabolic pathways (map01100)
  Microbial metabolism in diverse environments (map01120)

Modules
  Ectoine degradation, ectoine => aspartate (M00919)

Cross-references
  PubChem: 135626395
